EC 4.2.2.2: pectate lyase (BRENDA) (part 2 of 9)
Reaction: Eliminative cleavage of (1->4)-alpha-D-galacturonan to give oligosaccharides with 4-deoxy-alpha-D-galact-4-enuronosyl groups at their non-reducing ends
Inhibitors (-) in Bacillus sp. (in: Bacteria): EDTA (1 mM, complete inhibition) [Kelly 1978]; 2,3-Butanedione [Kobayashi 1999a, Kobayashi 1999b]; 2-hydroxy-5-nitrophenyl bromide [Kobayashi 1999a]; Fe3+ [Kobayashi 1999a]; N-bromosuccinimide [Kobayashi 1999a]; 2,4,6-Trinitrobenzenesulfonate (1 mM, 73% inhibition) [Kobayashi 1999b]; Hg2+ [Kobayashi 1999b]; N-bromosuccinimide (0.1 mM, 32% inhibition) [Kobayashi 1999b]; Zn2+ [Kobayashi 1999b]; EDTA (1 mM, in 50 mM Tris-HCl buffer, pH 7.5, 10 min at 30°C, complete inhibition, activity recovered by addition of 0.1 mM CaCl2) [Ogawa 2000]; Ag+ (1 mM, strong) [Takao 2000]; Ba2+ (1 mM, strong) [Takao 2000]; Cd2+ (1 mM, moderate) [Takao 2000]; Cu2+ (1 mM, moderate) [Takao 2000]; EDTA (activity is recovered by addition of Ca2+) [Takao 2000]; Mn2+ (1 mM, moderate) [Takao 2000]; Zn2+ (1 mM, strong) [Takao 2000]; EDTA (1 mM, pH 7.5, 10 min at 30°C, activity is completely abolished, fully recovered by adding 0.8 mM CaCl2) [Sawada 2000]; Ag+ (1 mM, 47% inhibition) [Soriano 2000]; Ba2+ (1 mM, 91% inhibition) [Soriano 2000]; Co2+ (1 mM, 12% inhibition) [Soriano 2000]; Hg2+ (1 mM, 23% inhibition) [Soriano 2000]; Mg2+ (1 mM, 58% inhibition) [Soriano 2000]; Ni2+ (1 mM, 75% inhibition) [Soriano 2000]; Sn2+ (1 mM, 64% inhibition) [Soriano 2000]; Zn2+ (1 mM, 29% inhibition) [Soriano 2000]; Co2+ (the enzyme is inhibited 30% in the presence of Co2+) [Sukhumsiirchart 2009]; EDTA (5 mM EDTA causes complete loss of enzyme activity) [Sukhumsiirchart 2009]; no effect on activity is detected with KCl or NaCl [Sukhumsiirchart 2009]; Ni2+ (the enzyme is inhibited 30% in the presence of Ni2+) [Sukhumsiirchart 2009]; Zn2+ (the enzyme is inhibited 30% in the presence of Zn2+) [Sukhumsiirchart 2009]; Ag+ (25% residual activity at 1 mM) [Li 2010]; Ca2+ (Ca2+ does not increase but instead inhibits the activity of PelA, 41% residual activity at 1 mM) [Li 2010]; Co2+ (22% residual activity at 1 mM) [Li 2010]; Cu2+ (24% residual activity at 1 mM) [Li 2010]; EDTA (PelA is sensitive to 10 mM EDTA with 39% activity retained) [Li 2010]; Hg2+ (24% residual activity at 1 mM) [Li 2010]; Mg2+ (56% residual activity at 1 mM) [Li 2010]; Mn2+ (complete inhibition at 1 mM) [Li 2010]; Ni2+ (67% residual activity at 1 mM) [Li 2010]; Pb2+ (53% residual activity at 1 mM) [Li 2010]; SDS (PelA is sensitive to 0.1% (w/v) SDS with 43% activity retained) [Li 2010]; Sn2+ (75% residual activity at 1 mM) [Li 2010]; Zn2+ (69% residual activity at 1 mM) [Li 2010]; Mg2+ and Zn2+ have no effect on Pel-15 activity [Payasi 2009]
KM in Bacillus sp. (in: Bacteria): Km for polygalacturonic acid: 16% [Kobayashi 1999b]; Km-value for polygalacturonic acid is 0.85 mg/ml [Takao 2000]; KM-values for wild-type and mutant enzymes for polygalacturonic acid: 1.87 g/l for wild-type enzyme, 1.55 g/l for mutant enzyme K41A, 1.9 g/l for mutant enzyme H66A, 2.07 g/l for mutant enzyme W78F, 1.78 g/l for mutant enzyme D80N, 1.6 g/l for mutant enzyme D84N, 1.42 g/l for mutant enzyme K89A, 1.34 g/l for mutant enzyme D126N, 1.86 g/l for mutant enzyme Y174A, 1.55 g/l for the chimeric enzyme composed of Ala1 to Tyr105 of Pel-15 in the N-terminal regions, Asp133 to Arg 159 of pectate lyase B from Fusarium solani in the internal regions, and Gln133 to Tyr197 of Pel-15 in the C-terminal regions [Hatada 2000]
kcat in Bacillus sp. (in: Bacteria): 0.03-0.55 s-1 for polygalacturonic acid (pH 10.5, 30°C, mutant enzyme chimeric enzyme composed of Ala1 to Tyr105 of Pel-15 in the N-terminal regions, Asp133 to Arg 159 of pectate lyase B from Fusarium solani in the internal regions, and Gln133 to Tyr197 of Pel-15 in the C-terminal regions) [Hatada 2000]; 7.48 s-1 for polygalacturonic acid (pH 10.5, 30°C, mutant enzyme chimeric enzyme composed of Ala1 to Tyr105 of Pel-15 in the N-terminal regions, Asp133 to Arg 159 of pectate lyase B from Fusarium solani in the internal regions, and Gln133 to Tyr197 of Pel-15 in the C-terminal regions) [Hatada 2000]; 42.2 s-1 for polygalacturonic acid (pH 10.5, 30°C, mutant enzyme K89A) [Hatada 2000]; 43.2 s-1 for polygalacturonic acid (pH 10.5, 30°C, mutant enzyme D84N) [Hatada 2000]; 72.9 s-1 for polygalacturonic acid (pH 10.5, 30°C, mutant enzyme D126N) [Hatada 2000]; 101 s-1 for polygalacturonic acid (pH 10.5, 30°C, mutant enzyme H66A) [Hatada 2000]; 154 s-1 for polygalacturonic acid (pH 10.5, 30°C, mutant enzyme K41A) [Hatada 2000]; 156 s-1 for polygalacturonic acid (pH 10.5, 30°C, mutant enzyme D80N) [Hatada 2000]; 159 s-1 for polygalacturonic acid (pH 10.5, 30°C, mutant enzyme Y126N) [Hatada 2000]; 173 s-1 for polygalacturonic acid (pH 10.5, 30°C, wild-type enzyme) [Hatada 2000]; 196 s-1 for polygalacturonic acid (pH 10.5, 30°C, mutant enzyme W78F) [Hatada 2000]
Specific activity in Bacillus sp. (in: Bacteria): 200-220 µmol/min/mg [Hatada 2000]; 0.065 µmol/min/mg (culture filtrate, in 20 mM Tris-HCl pH 8.0, at 60°C) [Sukhumsiirchart 2009]; 12 µmol/min/mg (after 185fold purification, in 20 mM Tris-HCl pH 8.0, at 60°C) [Sukhumsiirchart 2009]; 1000 µmol/min/mg (after 25.3fold purification) [Li 2010]
Function in Bacillus sp. (in: Bacteria): evolution (parallel beta-helix, active site residues, and substrate binding cleft are similar to those in the other pectate lyases from polysaccharide lyase family 1, PL1) [Zheng 2012]
Localisation in Bacillus sp. (in: Bacteria): extracellular [Kelly 1978, Takao 2000, Sawada 2000]
Source tissue in Bacillus sp. (in: Bacteria): culture medium [Sawada 2000]; culture medium highest enzyme production in medium supplemented with pectin [Soriano 2005]
Variants in Bacillus sp. (in: Bacteria): D106N (mutant enzyme without pectate lyase activity) [Hatada 2000]; D126N (the ratio of turnover number to Km-value is 57.5% of the wild-type value) [Hatada 2000]; D63N (mutant enzyme without pectate lyase activity) [Hatada 2000]; D80N (the ratio of turnover number to Km-value is 93% of the wild-type value) [Hatada 2000]; D84N (the ratio of turnover number to Km-value is 28.6% of the wild-type value) [Hatada 2000]; E38Q (mutant enzyme without pectate lyase activity) [Hatada 2000]; E47Q (mutant enzyme retains almost full activity relative to wild-type enzyme) [Hatada 2000]; E83Q (mutant enzyme without pectate lyase activity) [Hatada 2000]; H66A (the ratio of turnover number to Km-value is 70.4% of the wild-type value) [Hatada 2000]; K107A (mutant enzyme without pectate lyase activity) [Hatada 2000]; K107H (mutant enzyme without pectate lyase activity) [Hatada 2000]; K107R (mutant enzyme without pectate lyase activity) [Hatada 2000]; K129A (mutant enzyme without pectate lyase activity) [Hatada 2000]; K129H (mutant enzyme without pectate lyase activity) [Hatada 2000]; K129R (mutant enzyme is not produced extracellularly) [Hatada 2000]; K182A (mutant enzyme retains almost full activity relative to wild-type enzyme) [Hatada 2000]; K185A (mutant enzyme retains almost full activity relative to wild-type enzyme) [Hatada 2000]; K20A (mutant enzyme retains almost full activity relative to wild-type enzyme) [Hatada 2000]; K41A (the ratio of turnover number to Km-value is 105% of the wild-type value) [Hatada 2000]; K89A (the ratio of turnover number to Km-value is 31.5% of the wild-type value) [Hatada 2000]; chimeric enzyme composed of Ala1 to Tyr105 of Pel-15 in the N-terminal regions, Asp133 to Arg 159 of pectate lyase B from Fusarium solani in the internal regions, and Gln133 to Tyr197 of Pel-15 in the C-terminal regions: the ratio of turnover number to Km-value is 5.1% of the wild-type value [Hatada 2000]; R132A (mutant enzyme without pectate lyase activity) [Hatada 2000]; R132H (mutant enzyme without pectate lyase activity) [Hatada 2000]; R132K (mutant enzyme without pectate lyase activity) [Hatada 2000]; R152A (mutant enzyme retains almost full activity relative to wild-type enzyme) [Hatada 2000]; W78F (the ratio of turnover number to Km-value is identical to wild-type value) [Hatada 2000]; W78Y (mutant enzyme with slightly increased activity relative to wild-type enzyme) [Hatada 2000]; Y174A (the ratio of turnover number to Km-value is 90.7% of the wild-type value) [Hatada 2000]
Subunits in Bacillus sp. (in: Bacteria): x * 33355, calculation from nucleotide sequence [Kobayashi 1999a]; x * 26000, SDS-PAGE [Kobayashi 1999b]; monomer (1 * 70000, SDS-PAGE) [Ogawa 2000]; x * 50000, SDS-PAGE [Takao 2000]; x * 33000, SDS-PAGE [Sawada 2000]
Molecular weight in Bacillus sp. (in: Bacteria): 33355 Da (x * 33355, calculation from nucleotide sequence) [Kobayashi 1999a]; 20300 Da (analytical ultracentrifugation) [Kobayashi 1999b]; 26000 Da (x * 26000, SDS-PAGE) [Kobayashi 1999b]; 64000 Da (gel filtration) [Ogawa 2000]; 70000 Da (1 * 70000, SDS-PAGE) [Ogawa 2000]; 50000 Da (x * 50000, SDS-PAGE) [Takao 2000]; 33000 Da (x * 33000, SDS-PAGE) [Sawada 2000]; 33000 Da (SDS-PAGE) [Sukhumsiirchart 2009]; 33450 Da (calculated from amino acid sequence) [Sukhumsiirchart 2009]; 35940 Da (calculated from amino acid sequence) [Li 2010]; 42000 Da (SDS-PAGE) [Li 2010]; 45000 Da (gel filtration) [Li 2010]; 35000 Da (SDS-PAGE) [Payasi 2009]; 50000 Da (SDS-PAGE) [Payasi 2009]
pH optimum in Bacillus sp. (in: Bacteria): 10 [Kelly 1978, Soriano 2000, Sukhumsiirchart 2009]; 11.5 [Ogawa 2000, Li 2010, Payasi 2009, Zheng 2012]; 8 [Takao 2000, Payasi 2009]; 10.5 [Sawada 2000]; 8 (incubation carried out at) [Kalantzi 2008]
pH range in Bacillus sp. (in: Bacteria): 9.5-11.5 (about 30% of maximal activity at pH 9.5 and at pH 11.5) [Kobayashi 1999b]; 9.5-12 (pH 9.5: about 50% of maximal activity, pH 12.0: about 60% of maximal activity) [Ogawa 2000]; 7-8 (pH 7.0: about 35% of maximal activity, pH 8.0: optimum, pH 9.0: no activity) [Takao 2000]; 8.5-11.5 (pH 8.5: about 35% of maximal activity, pH 11.5: 75% of maximal activity) [Sawada 2000]
Temperature optimum in Bacillus sp. (in: Bacteria): 60 °C [Kelly 1978]; 60-65 °C [Kobayashi 1999a]; 50-55 °C [Kobayashi 1999b, Sawada 2000]; 55 °C [Ogawa 2000]; 70 °C [Takao 2000, Payasi 2009]; 50 °C [Soriano 2000, Li 2010, Zheng 2012]; 50 °C (incubation carried out at) [Kalantzi 2008]; 90 °C (at pH 8.0) [Sukhumsiirchart 2009]
Temperature range in Bacillus sp. (in: Bacteria): 30-60 °C (30°C: 30% of maximal activity, 40°C: 50% of maximal activity, 60°C: optimum) [Kelly 1978]; 30-60 °C (30°C: about 25% of maximal activity, 60°C: about 40% of maximal activity) [Kobayashi 1999b]; 30-70 °C (30°C: about 35% of maximal activity, 70°C: about 20% of maximal activity) [Ogawa 2000]; 60-75 °C (50°C: about 20% of maximal activity, 60°C: about 45% of maximal activity, 75°C: about 75% of maximal activity, 80°C: about 10% of maximal activity) [Takao 2000]; 40-50 °C (40°C: about 50% of maximal activity, 60°C: about 25% of maximal activity) [Sawada 2000]; 40-60 °C (more than 50% of maximal activity at 40°C and at 60°C) [Soriano 2000]; 40-65 °C (more than 60% of the maximum activity is detectable between 40 and 65°C) [Li 2010]
pI in Bacillus sp. (in: Bacteria): 4.6-4.7 (isoelectric focusing, pH-gradient: 3.5-9.5) [Ogawa 2000]; 5.3 (isoelectric focusing) [Takao 2000, Payasi 2009]; 9.2 (isoelectric focusing, pH range: 3-10) [Sawada 2000]; pI of 9.0 or higher [Soriano 2000]; 9.1 (calculated from amino acid sequence) [Sukhumsiirchart 2009]; 6 (pI-value around pH 6.0, isoelectric focusing) [Li 2010]; 9.6 (isoelectric focusing) [Payasi 2009]
pH stability in Bacillus sp. (in: Bacteria): 9.5 (optimal stability, at 65°C) [Kelly 1978]; 10 (37°C, 1 h, 6% loss of activity) [Kelly 1978]; 10-10.5 (optimal stability, at 45°C-55°C) [Kelly 1978]; 11 (37°C, 1 h, stable) [Kelly 1978]; 4-12 (5°C, 24 h, stable) [Kobayashi 1999a]; 5-11 (30°C, 1 h, with or without CaCl2, stable) [Kobayashi 1999b]; 4-10 (at 4°C) [Sukhumsiirchart 2009]; 9-12 (PelA is stable at pH 9.0 and 10.0 and maintains more than 85% activity after incubation at 40°C for 1 h, about 50% activity is retained when it is incubated at pH 11.0 and it almost completely loses activity when it is incubated at pH 12.0) [Li 2010]
Thermal stability in Bacillus sp. (in: Bacteria): 55 °C (stable up to, in absence of CaCl2) [Kobayashi 1999a]; 60 °C (Ca2+ slightly enhances thermostability up to 60°C) [Kobayashi 1999a]; Ca2+ slightly enhances thermal stability [Kobayashi 1999b]; 50 °C (30 min, stable up to) [Kobayashi 1999b]; 65 °C (half-life: 13 h) [Takao 2000]; 70 °C (half-life: 1 h) [Takao 2000]; Ca2+ increases thermal stability of the enzyme slightly [Sawada 2000]; 60 °C (pH 7.5, stable in presence of Ca2+) [Sawada 2000]; 40 °C (pH 10.0, 4 h, retains more than 50% of the initial activity) [Soriano 2000]; 50 °C (pH 10.0, 4 h, retains only 1% of the initial activity) [Soriano 2000]; 40-70 °C (the enzyme loses 60% of its activity when incubated at 40°C for 1 h after treatment with EDTA, thermostability increases to approximately 80% of initial activity at 50 and 70°C in the presence of Ca2+ alone and both Ca2+ and polygalacturonic acid, respectively) [Sukhumsiirchart 2009]; 30-60 °C (PelA is stable during 30°C to 40°C and not very stable at 50°C (in 50 mM glycine-NaOH buffer, pH 10.0), about 60% activity is retained after 30 min incubation at 50°C and it almost completely loses activity when it is incubated at 60°C) [Li 2010]
Crystal structure in Bacillus sp. (in: Bacteria): hanging-drop vapour-diffusion method at 4°C. Two different crystal forms are obtained. Both forms belong to the orthorhombic space group P2(1)2(1)2(1) and contain one molecule per asymmetric unit. The unit-cell parameters of form I are a = 43.2 A, b * 60.2 A, c = 82.2 A and that of form II are a = 42.9 A, b = 43.4 A and c = 105.9 A [Akita 2000]; crystal structure determined at 1.5 A resolution by the multiple isomorphous replacement method [Akita 2001]; hanging-drop vapour-diffusion method using 2-propanol and polyethylene glycol 4000 as precipitant. The crystals belong to the trigonal space group P3(1)21 with unit-cell parameters a = b = 58.8 A, c = 229.7 A, gamma = 120° [Nakaniwa 2003]; purified enzyme, alone or complexed with trigalacturonate, sitting drop method, 0.002 ml of 12.5 mg/ml protein in 25 mM Tris-HCl, 150 mM NaCl, pH 8.0, are mixed with 0.002 ml of 0.18 M Li2SO4, 0.085 M Tris-HCl, pH 8.5, 24% PEG 4000, and 15% v/v glycerol anhydrous, and equilibrated against 0.5 ml of well solution, three days, X-ray diffraction structure determination and analysis at 1.5-1.9 A resolution [Zheng 2012]
Cloning in Bacillus sp. (in: Bacteria): expression in Escherichia coli [Soriano 2000]; expressed in Escherichia coli BL21(DE3) cells [Sukhumsiirchart 2009]; expressed in Escherichia coli BL21(DE3) and DH5alpha cells [Li 2010]
Purification in Bacillus sp. (in: Bacteria): CM-Toyopearl 650M column chromatography, Mono S column chromatography, Resource PHE column chromatography, and ammonium sulfate precipitation, recombinant enzyme is purified by amylase resin column chromatography [Sukhumsiirchart 2009]; DEAE-Sepharose column chromatography [Li 2010]
Application in Bacillus sp. (in: Bacteria): biotechnology (application of a commercial pectinase for a range of concentrations and treatment times creates pectin-free textiles with low wax content. Assessment of physicochemical properties such as, wettability, whiteness index, polymerization degree, crystallinity index, color depth, as well as low-stress mechanical properties, proves that bioscouring can be as much efficient as the conventional alkaline treatment) [Kalantzi 2008]; degradation (useful for degradation of pectin networks at high temperatures) [Sukhumsiirchart 2009]; industry (pectate lyase (Bsp165PelA) from Bacillus sp. N16-5 has a great potential in industrial applications because it shows high specific activity under extremely alkaline conditions) [Zheng 2012]
Names used in Bacillus sp. (in: Bacteria): pectate lyase PL 47 [Nakaniwa 2003]; pectate transeliminase [Ogawa 2000, Sawada 2000]; Pel [Ogawa 2000, Payasi 2009]; Pel-15H [Ogawa 2000]; endo-polygalacturonate trans-eliminase [Takao 2000]; PL [Takao 2000]; pectate lyase [Sawada 2000, Kalantzi 2008]; pectate lyase E [Sawada 2000]; Pel-15E [Sawada 2000]; Pel-15 [Hatada 2000, Payasi 2009]; Pel SWU [Sukhumsiirchart 2009]; PelA [Li 2010, Payasi 2009]; Bsp165PelA [Zheng 2012]

Protein in Dickeya chrysanthemi: at least 4 isoenzymes [Ried 1986]; EC16 [Barras 1987, Doan 2000, Thomas 2002, Dehdashti 2003, Hurlbert 2000]; 3937; at least 7 isoenzymes, 5 major isoenzymes, PelA, PelB, PelC, PelD, Pel E and two minor isoenzyme PelL and PelZ [Pissavin 1998]; 3937; 5 isoenzymes: PelA, PelB, PelD, PelI and PelL [Roy 1999]; 5 isoenzymes: PelA, PelB, PelC, PelD, PelE [Tardy 1997]; studied in [Kamen 2000, Herron 2003, Jenkins 2004, Scavetta 1999, Herron 2000, Castang 2004]; pelI (O50325) [Creze 2008]; pelB (Q59419) [Yadav 2009]; pelB (P04959), pelA (P0C1A2), pelC (P11073), pelD (P18209) (pelB (P04959): isoform PelB; pelC (P11073): isoform PelC; pelD (P18209): isoform PelD) [Payasi 2009]
Natural substrates and products in Dickeya chrysanthemi: pectate lyase A is a virulence factor for soft rot diseases in plants [Doan 2000]; pectate lyase A is a virulence factor secreted by the plant pathogenic bacterium Erwinia chrysanthemi [Thomas 2002]; colonization of plant tissues by the phytopathogen Erwinia chrysanthemi E16 is aided by the activities of the pectate lyase isoenzymes, which depolymerize the polygalacturonic acid component of the plant cell walls [Hurlbert 2000]
Substrates and products in Dickeya chrysanthemi: pectate lyase E is most effective in causing maceration and inducing electrolyte loss and cell death in potato tuber tissue [Barras 1987]; pectin -> ? (with a low degree of methylation) [Pissavin 1998]; polygalacturonic acid -> unsaturated oligogalacturonate (with a low degree of methylation) [Pissavin 1998]; oligogalacturonate -> unsaturated digalacturonate (isoenzyme PelB and pelD show highest activity on hexagalacturonate and tetragalacturonate, respectively. Isoenzyme pelA, pelB and pelL are most active on the octamer; product: the preferential products formed are unsaturated dimer for isoenzyme PelD, unsaturated trimer for isoenzyme PelB, and unsaturated tetramer for isoenzyme PelI and PelL. For isoenzyme pelA, preferential products are dependent on the size of the oligogalacturonate) [Roy 1999]; polygalacturonic acid -> unsaturated oligogalacturonate (product: isoenzyme PelA, PelI and PelL release oligogalacturonates of different sizes, isoenzyme PelD, pelB release mostly unsaturated dimer and unsaturated trimer, respectively) [Roy 1999]; polygalacturonic acid -> unsaturated oligogalacturonate [Tardy 1997]; pectate -> ? [Thomas 2002]; polygalacturonic acid -> ? (Arg initiates proton abstration during the beta elimination cleavage of polygalacturonic acid) [Scavetta 1999]; lime pectin -> ? (with 75% methyl esterification) [Herron 2000]; pectin -> ? [Creze 2008, Payasi 2009]; galacturonan -> ? [Payasi 2009]; polygalacturonate -> unsaturated oligogalacturonides (pectate lyase cleaves the alpha-1,4 glycosidic bonds of polygalacturonate via a beta-elimination reaction) [Payasi 2009]
Metals and ions in Dickeya chrysanthemi: Ca2+ (optimal concentration: 0.2 mM) [Pissavin 1998]; Mn2+ (optimal concentration: 0.1 mM) [Pissavin 1998]; Ca2+ (activates) [Tardy 1997]; Ca2+ (optimal concentration: 0.1 mM) [Tardy 1997]; Ca2+ (dependent on) [Thomas 2002]; Ca2+ (the Ca2+ site consists primarily of beta-turns and beta-strands. The Ca2+ affinity for the enzyme is weak. Kd: 0.132 mM at pH 9.5, 1.09 mM at pH 11.2 and 5.84 mM at pH 4.5. Enzymatic activity at pH 4.5 is greatest at 30 mM Ca2+) [Herron 2003]; Ca2+ (the enzyme has a single high affinity calcium-binding site. A second Ca2+ binds between enzyme and substrate in the Michaelis complex) [Jenkins 2004]; Ca2+ (optimum Ca2+ concentration at 0.5 mM) [Payasi 2009]; Ca2+ (optimum concentration at 0.6 mM) [Payasi 2009]
Inhibitors (-) in Dickeya chrysanthemi: EDTA [Pissavin 1998]; epicatechin [Pissavin 1998, Tardy 1997, Payasi 2009]; iodoacetic acid [Pissavin 1998]; polygalacturonic acid (at concentrations exceeding the Km-value) [Pissavin 1998]; salicylic acid [Pissavin 1998, Tardy 1997, Payasi 2009]; Ba2+ [Tardy 1997]; Ca2+ (1 mM, strong inhibition of isoenzyme pelE) [Tardy 1997]; Co2+ [Tardy 1997]; Mn2+ (1 mM, weak) [Tardy 1997]; Sr2+ (1 mM, weak) [Tardy 1997]; Zn2+ [Tardy 1997]; Mn2+ (weakly inhibits PelA activity at 1 mM) [Payasi 2009]; Sr2+ (weakly inhibits PelA activity at 1 mM) [Payasi 2009]
KM in Dickeya chrysanthemi: Km-value for lime pectin with 75% methyl esterification: 6.3 mg/ml for wild-type enzyme, 7.8 mg/ml for mutant enzyme D154E, 14.8 mg/ml for mutant enzyme D154N, at 30°C and pH 8.5 [Herron 2000]; 0.05 mM for galacturonan [Payasi 2009]
Localisation in Dickeya chrysanthemi: extracellular [Ried 1986, Scavetta 1999]; extracellular (isoenzyme PelZ) [Pissavin 1998]; extracellular (the bacterium secretes four pectate lyases: PLa, PLb, PLc and PLe) [Hurlbert 2000]
Source tissue in Dickeya chrysanthemi: culture medium [Ried 1986]
Variants in Dickeya chrysanthemi: N215S/T217S/S219G/A220S (the four residues in the T1.5 loop region of PelA are mutated to match the structurally analogous T1.5 loop of PelE. Mutant enzyme shows a conformational change in the T1.5 loop from PelA conformation to that observed in pelE. The pH-optimum of the mutant enzyme is identical to that of PelA, but the T1.5 mutant has an increased specific activity that is comparable to that of PelE) [Dehdashti 2003]; K273A (inactive but correctly folded enzyme) [Jenkins 2004]; R218K (inactive mutant enzyme R218K. Crystals of mutant enzyme R218K are isomorphous with wild-type PelC crystals and belong to space group P2(1)2(1)2(1) with unit cell parameters of a = 72.14 A, b = 78.32 A and c = 94.43 A) [Scavetta 1999]; D154E (mutant enzyme with 44% of the activity of the wild-type enzyme, the Km-value for the substrate lime pectin (with 75% methyl esterification) is 1.2fold higher than the Km-value of the wild-type enzyme) [Herron 2000]; D154N (mutant enzyme with 44% of the activity of the wild-type enzyme, the Km-value for the substrate lime pectin (with 75% methyl esterification) is 2.3fold higher than the Km-value of the wild-type enzyme. The pH-optimum is higher than that of the wild-type enzyme) [Herron 2000]; R236K (mutant enzyme with 0.2% of the activity of the wild-type enzyme) [Herron 2000]; R236Q (inactive mutant enzyme) [Herron 2000]; K224R (mutant is completely defective in lyase activity) [Creze 2008]; K249R (mutant shows 40-60% of wild-type activity. At a higher Ca2+ concentration in the substrate medium, enzymatic activities of K249R and R252K mutants are less affected) [Creze 2008]; R252K (mutant shows 6-9% of wild-type activity. At a higher Ca2+ concentration in the substrate medium, enzymatic activities of K249R and R252K mutants are less affected) [Creze 2008]
Subunits in Dickeya chrysanthemi: x * 40000, isoenzyme PelZ, SDS-PAGE [Pissavin 1998]; x * 42500, isoenzymes PelA and PelE, SDS-PAGE [Tardy 1997]; x * 42000, isoenzyme PelD, SDS-PAGE [Tardy 1997]; x * 39500, isoenzymes PelB and PelC, SDS-PAGE [Tardy 1997]
Molecular weight in Dickeya chrysanthemi: 40000 Da (x * 40000, isoenzyme PelZ, SDS-PAGE) [Pissavin 1998]; 39500 Da (x * 39500, isoenzymes PelB and PelC, SDS-PAGE) [Tardy 1997]; 42000 Da (x * 42000, isoenzyme PelD, SDS-PAGE) [Tardy 1997]; 42500 Da (x * 42500, isoenzymes PelA and PelE, SDS-PAGE) [Tardy 1997]; 42500 Da (isoform PelA, SDS-PAGE) [Payasi 2009]; 44000 Da (SDS-PAGE) [Payasi 2009]
pH optimum in Dickeya chrysanthemi: 8.5-9 [Pissavin 1998]; 8 (isoenzyme pelE) [Tardy 1997]; 8.5 (isoenzyme PelA) [Tardy 1997]; 8.8 (isoenzyme isoenzyme pelD) [Tardy 1997]; 9.2 (isoenzyme PelC) [Tardy 1997]; 9.3 (isoenzyme PelB) [Tardy 1997]; 8.5 (wild-type enzyme, mutant enzyme R236K and mutant enzyme D154E, lime pectin as substrate) [Herron 2000]; 9.5 (above, mutant enzyme D154N, lime pectin as substrate) [Herron 2000]; 8.5 (assay at) [Creze 2008]; 8 (isoform PelE) [Payasi 2009]; 8.5 (isoform PelA) [Payasi 2009]; 8.6 [Payasi 2009]; 8.8 (isoform PelD) [Payasi 2009]; 9.2 (isoform PelC) [Payasi 2009]
pH range in Dickeya chrysanthemi: 7-9 (pH 7: less than 10% of maximal activity, pH 8.5-9: optimum) [Pissavin 1998]
Temperature optimum in Dickeya chrysanthemi: 50 °C (isoenzyme PelD and pelE) [Tardy 1997]; 55 °C (isoenzyme, isoenzyme A) [Tardy 1997]; 60 °C (isoenzyme PelB pelC) [Tardy 1997]; 35 °C (pectate lyase C) [Hurlbert 2000]; 40 °C (pectate lyase b) [Hurlbert 2000]; 37 °C (assay at) [Creze 2008]; 50 °C [Payasi 2009]; 50 °C (isoform PelD) [Payasi 2009]; 50 °C (isoform PelE) [Payasi 2009]; 55 °C (isoform PelA) [Payasi 2009]; 60 °C (isoform PelB) [Payasi 2009]; 60 °C (isoform PelC) [Payasi 2009]
pI in Dickeya chrysanthemi: 4.6 (isoelectric focusing) [Payasi 2009]; 4.6 (isoform PelA, isoelectric focusing) [Payasi 2009]; 7.9 (isoform PelB, isoelectric focusing) [Payasi 2009]; 8.2 (isoform PelC, isoelectric focusing) [Payasi 2009]; 9.8 (isoform PelD, isoelectric focusing) [Payasi 2009]; 10.3 (isoform PelE, isoelectric focusing) [Payasi 2009]
Thermal stability in Dickeya chrysanthemi: 60 °C (10 min, 50% loss of activity in absence of cations, 10% loss of activity in presence of Mn2+, Ca2+ or polygalacturonic acid) [Pissavin 1998]; 50 °C (half life: 11 min for isoenzyme PelA, 4 min for isoenzyme PelD, 2 min for isoenzyme PelE) [Tardy 1997]; 60 °C (half-life: 20-30 min for isoenzyme PelB and PelC, isoenzymes PelA, PelD and PelE loses more than 80% of activity after 2 min) [Tardy 1997]; 39 °C (transition midpoint of pectate lyase C is 38.9°C) [Hurlbert 2000]; 44 °C (transition midpoint of pectate lyase C is 44.3°C) [Hurlbert 2000]; 47 °C (transition midpoint of pectate lyase C is 46.9°C) [Hurlbert 2000]; thermal denaturation is not reversible. The enzyme has its maximal thermal stability at pH 5, CD-monitored thermal denaturation [Kamen 2000]
Stability in Dickeya chrysanthemi: Ca2+, Mn2+ or polygalacturonate increase thermostability [Pissavin 1998]; pectate lyase B, C and E are denatured by guanidine hydrochloride with transition midpoint concentrations of 1.3 mM, 1.1 mM and 1.8 mM [Hurlbert 2000]; complete unfolding in 6 M guanidine-HCl [Kamen 2000]
Crystal structure in Dickeya chrysanthemi: vapour-diffusion techniques in presence of polyethylene glycol, recombinant enzyme expressed in Escherichia coli [Doan 2000]; sitting-drop vapour-diffusion method, two crystal forms: monoclinic C2 to 1.8 A and rhombohedral R3 to 21 A [Thomas 2002]; hanging-drop vapor-diffusion method, crystal structure of the PelA T1.5 mutant solved to 1.6 and 2.9 A resolution. Four residues in the T1.5 loop region of PelA are mutated (N215S, T217S, S219G and A220S) to match the structurally analogous T1.5 loop of PelE [Dehdashti 2003]; crystallographic analysis of 11 enzyme-Ca2+ complexes formed at pH 4.5, 9.5 and 11.2 under varying Ca2+ concentrations, solved and refined at a resolution of 2.2 A [Herron 2003]; 1.6 A resolution crystal structure [Jenkins 2004]; oligosaccharide substrate alpha-D-GalpA-((1-4)-alpha-D-GalpA)3-(1-4)-D-GalpA trapped in crystals by using the inactive R218K mutant. Crystals of mutant enzyme R218K are isomorphous with wild-type PelC crystals and belong to space group P2(1)2(1)2(1) with unit cell parameters of a = 72.14 A, b = 78.32 A and c = 94.43 A [Scavetta 1999]; hanging-drop vapour-diffusion method, unit-cell parameters a = 61.6 A, b = 70.7 A, c = 73.4 A, beta = 112.8°. Crystals diffract to 1.45 A using synchrotron radiation [Castang 2004]; crystal structure of PelI is solved to 1.45 A resolution. It consists of an N-terminal domain harboring a fibronectin type III fold linked to a catalytic domain displaying a parallel beta-helix topology. The N-terminal domain is located away from the active site and is not involved in the catalytic process. The structure of PelI in complex with its substrate, a tetragalacturonate, is solved to 2.3 A resolution. The sugar binds from subsites -2 to +2 in one monomer of the asymmetric unit, although it lies on subsites -1 to +3 in the other. These two Michaelis complexes are consistent with the dual mode of bond cleavage in this substrate. The bound sugar adopts a mixed 21 and 31 helical conformation similar to that reported in inactive mutants from families PL-1 and PL-10 [Creze 2008]
Cloning in Dickeya chrysanthemi: pectate lyase A, pectate lyase B, pectate lyase C and pectate lyase E, expression in Escherichia coli [Barras 1987]; overproduced in Escherichia coli [Pissavin 1998]; expressed in Escherichia coli [Creze 2008]
Purification in Dickeya chrysanthemi: recombinant enzyme [Pissavin 1998]; 5 isoenzymes: PelA, PelB, PelC, PelD, PelE [Tardy 1997]; wild-type and mutant enzymes [Herron 2000]
Renaturation in Dickeya chrysanthemi: after complete unfolding in 6 M guanidine-HCl and removal of the denaturant by dialysis, the enzymatic activity of pelC is regained and is identical to that of freshly purified enzyme. Thermal denaturation is not reversible [Kamen 2000]
Names used in Dickeya chrysanthemi: pectate lyase A [Doan 2000, Thomas 2002]; PelA [Dehdashti 2003, Payasi 2009]; pectate lyase B [Hurlbert 2000]; pectate lyase C [Hurlbert 2000, Kamen 2000]; pectate lyase E [Hurlbert 2000]; PLB [Hurlbert 2000]; PLC [Hurlbert 2000]; PLE [Hurlbert 2000]; pelC [Kamen 2000, Scavetta 1999]; pectate lyase L [Jenkins 2004]; pectate lyase Pel9A [Jenkins 2004]; Pel9A [Jenkins 2004]; PelI [Castang 2004, Creze 2008, Payasi 2009]; pectate lyase [Creze 2008]; PL-3 [Creze 2008]; PelA (isoform) [Payasi 2009]; PelB (isoform) [Payasi 2009]; pelC (isoform) [Payasi 2009]; PelD (isoform) [Payasi 2009]; PelE (isoform) [Payasi 2009]

References:
[Kelly 1978] Kelly, C.T.; Fogarty, W.M. Production and properties of polygalacturonate lyase by an alkalophilic microorganism Bacillus sp. RK9 (1978), Can. J. Microbiol., 24, 1164-1172.
[Ried 1986] Ried, J.L.; Collmer, A. Comparison of pectic enzymes produced by Erwinia chrysanthemi, Erwinia carotovora subsp. carotovora, and Erwinia carotovora subsp. atroseptica (1986), Appl. Environ. Microbiol., 52, 305-310.
[Barras 1987] Barras, F.; Thurn, K.K.; Chatterjee, A.K. Resolution of four pectate lyase structural genes of Erwinia chrysanthemi (EC16) and characterization of the enzymes produced in Escherichia coli (1987), Mol. Gen. Genet., 209, 319-325.
[Kobayashi 1999a] Kobayashi, T.; Hatada, Y.; Higaki, N.; Lusterio, D.D.; Ozawa, T.; Koike, K.; Kawai, S.; Ito, S. Enzymatic properties and deduced amino acid sequence of a high-alkaline pectate lyase from an alkaliphilic Bacillus isolate (1999), Biochim. Biophys. Acta, 1427, 145-154.
[Pissavin 1998] Pissavin, C.; Robert-Baudouy, J.; Hugouvieux-Cotte-Pattat, N. Biochemical characterization of the pectate lyase PelZ of Erwinia chrysanthemi 3937 (1998), Biochim. Biophys. Acta, 1383, 188-196.
[Roy 1999] Roy, C.; Kester, H.; Visser, J.; Shevchik, V.; Hugouvieux-Cotte-Pattat, N.; Robert-Baudouy, J.; Benen, J. Modes of action of five different endopectate lyases from Erwinia chrysanthemi 3937 [published erratum appears in J Bacteriol 1999 Sep;181(18):5889 (1999), J. Bacteriol., 181, 3705-3709.
[Tardy 1997] Tardy, F.; Nasser, W.; Robert-Baudouy, J.; Hugouvieux-Cotte-Pattat, N. Comparative analysis of the five major Erwinia chrysanthemi pectate lyases: enzyme characteristics and potential inhibitors (1997), J. Bacteriol., 179, 2503-2511.
[Kobayashi 1999b] Kobayashi, T.; Koike, K.; Yoshimatsu, T.; Higaki, N.; Suzumatsu, A.; Ozawa, T.; Hatada, Y.; Ito, S. Purification and properties of a low-molecular-weight, high-alkaline pectate lyase from an alkaliphilic strain of Bacillus (1999), Biosci. Biotechnol. Biochem., 63, 65-72.
[Doan 2000] Doan, C.N.; Caughron, M.K.; Myers, J.C.; Breakfield, N.W.; Oliver, R.L.; Yoder, M.D. Purification, crystallization and X-ray analysis of crystals of pectate lyase A from Erwinia chrysanthemi (2000), Acta Crystallogr. Sect. D, 56, 351-353.
[Akita 2000] Akita, M.; Suzuki, A.; Kobayashi, T.; Ito, S.; Yamane, T. Crystallization and preliminary X-ray analysis of high-alkaline pectate lyase (2000), Acta Crystallogr. Sect. D, 56, 749-750.
[Akita 2001] Akita, M.; Suzuki, A.; Kobayashi, T.; Ito, S.; Yamane, T. The first structure of pectate lyase belonging to polysaccharide lyase family 3 (2001), Acta Crystallogr. Sect. D, 57, 1786-1792.
[Thomas 2002] Thomas, L.M.; Doan, C.N.; Oliver, R.L.; Yoder, M.D. Structure of pectate lyase A: comparison to other isoforms (2002), Acta Crystallogr. Sect. D, 58, 1008-1015.
[Dehdashti 2003] Dehdashti, S.J.; Doan, C.N.; Chao, K.L.; Yoder, M.D. Effect of mutations in the T1.5 loop of pectate lyase A from Erwinia chrysanthemi EC16 (2003), Acta Crystallogr. Sect. D, 59, 1339-1342.
[Nakaniwa 2003] Nakaniwa, T.; Tada, T.; Ishii, K.; Takao, M.; Sakai, T.; Nishimura, K. Crystallization and preliminary X-ray analysis of a thermostable pectate lyase PL 47 from Bacillus sp. TS 47 (2003), Acta Crystallogr. Sect. D, 59, 341-342.
[Hurlbert 2000] Hurlbert, J.C.; Preston, J.F.3rd. Functional implications of the b-helical protein fold: Differences in chemical and thermal stabilities of Erwinia chrysanthemi EC16 pectate lyases B, C, and E (2000), Arch. Biochem. Biophys., 381, 264-272.
[Kamen 2000] Kamen, D.E.; Griko, Y.; Woody, R.W. The stability, structural organization, and denaturation of pectate lyase C, a parallel beta-helix protein (2000), Biochemistry, 39, 15932-15943.
[Ogawa 2000] Ogawa, A.; Sawada, K.; Saito, K.; Hakamada, Y.; Sumitomo, N.; Hatada, Y.; Kobayashi, T.; Ito, S. A new high-alkaline and high-molecular-weight pectate lyase from a Bacillus isolate: enzymatic properties and cloning of the gene for the enzyme (2000), Biosci. Biotechnol. Biochem., 64, 1133-1141.
[Takao 2000] Takao, M.; Nakaniwa, T.; Yoshikawa, K.; Terashita, T.; Sakai, T. Purification and characterization of thermostable pectate lyase with protopectinase activity from thermophilic Bacillus sp. TS 47 (2000), Biosci. Biotechnol. Biochem., 64, 2360-2367.
[Sawada 2000] Sawada, K.; Ogawa, A.; Ozawa, T.; Sumitomo, N.; Hatada, Y.; Kobayashi, T.; Ito, S. Nucleotide and amino-acid sequences of a new-type pectate lyase from an alkaliphilic strain of Bacillus (2000), Eur. J. Biochem., 267, 1510-1515.
[Hatada 2000] Hatada, Y.; Saito, K.; Koike, K.; Yoshimatsu, T.; Ozawa, T.; Kobayashi, T.; Ito, S. Deduced amino-acid sequence and possible catalytic residues of a novel pectate lyase from an alkaliphilic strain of Bacillus (2000), Eur. J. Biochem., 267, 2268-2275.
[Herron 2003] Herron, S.R.; Scavetta, R.D.; Garrett, M.; Legner, M.; Jurnak, F. Characterization and implications of Ca2+ binding to pectate lyase C (2003), J. Biol. Chem., 278, 12271-12277.
[Jenkins 2004] Jenkins, J.; Shevchik, V.E.; Hugouvieux-Cotte-Pattat, N.; Pickersgill, R.W. The crystal structure of pectate lyase Pel9A from Erwinia chrysanthemi (2004), J. Biol. Chem., 279, 9139-9145.
[Soriano 2000] Soriano, M.; Blanco, A.; Diaz, P.; Pastor, F.I. An unusual pectate lyase from a Bacillus sp. with high activity on pectin: cloning and characterization (2000), Microbiology, 146, 89-95.
[Scavetta 1999] Scavetta, R.D.; Herron, S.R.; Hotchkiss, A.T.; Kita, N.; Keen, N.T.; Benen, J.A.E.; Kester, H.C.M.; Visser, J.; Jurnak, F. Structure of a plant cell wall fragment complexed to pectate lyase C (1999), Plant Cell, 11, 1081-1092.
[Herron 2000] Herron, S.R.; Benen, J.A.E.; Scavetta, R.D.; Visser, J.; Jurnak, F. Structure and function of pectic enzymes: virulence factors of plant pathogens (2000), Proc. Natl. Acad. Sci. USA, 97, 8762-8769.
[Castang 2004] Castang, S.; Shevchik, V.E.; Hugoúvieux-Cotte-Pattat, N.; et.al. Crystallization of the pectate lyase PelI from Erwinia chrysanthemi and SAD phasing of a golf derivative (2004), Acta Crystallogr. Sect. D, 60, 190-192.
[Soriano 2005] Soriano, M.; Diaz, P.; Pastor, F.I. Pectinolytic systems of two aerobic sporogenous bacterial strains with high activity on pectin (2005), Curr. Microbiol., 50, 114-118.
[Kalantzi 2008] Kalantzi, S.; Mamma, D.; Christakopoulos, P.; Kekos, D. Effect of pectate lyase bioscouring on physical, chemical and low-stress mechanical properties of cotton fabrics (2008), Biores. Technol., 99, 8185-8192.
[Creze 2008] Creze, C.; Castang, S.; Derivery, E.; Haser, R.; Hugouvieux-Cotte-Pattat, N.; Shevchik, V.E.; Gouet, P. The crystal structure of pectate lyase peli from soft rot pathogen Erwinia chrysanthemi in complex with its substrate (2008), J. Biol. Chem., 283, 18260-18268.
[Yadav 2009] Yadav, P.K.; Singh, V.K.; Yadav, S.; Yadav, K.D.; Yadav, D. In silico analysis of pectin lyase and pectinase sequences (2009), Biochemistry, 74, 1049-1055.
[Sukhumsiirchart 2009] Sukhumsiirchart, W.; Kawanishi, S.; Deesukon, W.; Chansiri, K.; Kawasaki, H.; Sakamoto, T. Purification, characterization, and overexpression of thermophilic pectate lyase of Bacillus sp. RN1 isolated from a hot spring in Thailand (2009), Biosci. Biotechnol. Biochem., 73, 268-273.
[Li 2010] Li, G.; Rao, L.; Xue, Y.; Zhou, C.; Zhang, Y.; Ma, Y. Cloning, expression, and characterization of a highly active alkaline pectate lyase from alkaliphilic Bacillus sp. N16-5 (2010), J. Microbiol. Biotechnol., 20, 670-677.
[Payasi 2009] Payasi, A.; Sanwal, R.; Sanwal, G. Microbial pectate lyases: Characterization and enzymological properties (2009), World J. Microbiol. Biotechnol., 25, 1-14.
[Zheng 2012] Zheng, Y.; Huang, C.H.; Liu, W.; Ko, T.P.; Xue, Y.; Zhou, C.; Guo, R.T.; Ma, Y. Crystal structure and substrate-binding mode of a novel pectate lyase from alkaliphilic Bacillus sp. N16-5 (2012), Biochem. Biophys. Res. Commun., 420, 269-274.